# SIT4-SAP185 phosphatase complex
Organism: Saccharomyces cerevisiae S288C
Complex Portal accession: CPX-1865
Also called: SIT4 holoenzyme complex

Serine/threonine phosphatase complex which forms in response to nutrient deprivation, mediates G1 to S cell cycle progression and a number of signaling events controlled by the target of rapamycin TOR signaling cascade including growth, budding, NCR gene expression and Gcn2-regulated translation.

Gene Ontology: G1/S transition of mitotic cell cycle (GO:0000082); protein serine/threonine phosphatase complex (GO:0008287); protein serine/threonine phosphatase activity (GO:0004722); G1/S transition of mitotic cell cycle (GO:0000082)

Components:
1. manganese(2+) (CHEBI:29035), 2 copies
2. SIT4 (Serine/threonine-protein phosphatase PP1-1, UniProt P20604), 1 copy
3. SAP185 (SIT4-associating protein SAP185, UniProt P40856)

EC: 3.1.3.16
Rhea reactions: RHEA:20629, RHEA:47004
Evidence: physical interaction evidence used in manual assertion (ECO:0000353); intact:EBI-2662606
References: PMID 19749176